Sustained kidney biochemical derangement in treated experimental diabetes: a clue to metabolic memory
Sustained kidney biochemical derangement in treated experimental diabetes: a clue to metabolic memory. Antonio Anax F. de Oliveira, et al. Sci Rep. 2017;7:40544. PMC5228190, F5

The colored components of the pathway were quantified in this study and remained altered after late glycemic control, indicating that these constitute part of the diabetic kidney metabolic memory. The persistent disruption of uric acid clearance may feed the prolonged kidney biochemical alterations observed after tight glycemic control. The demonstration of this sustained metabolic derangement may shed light on the understanding of the long interval required between the acquisition of glycemic control in diabetic individuals and reducing the risk of developing DKD.

Candidate Homo sapiens genes, from OCR of the figure and alias matching: PRKAG3, PRKAA2, PRKAA1, PRKAG2, MFAP1, PRKAB2, PPARGC1A, NOX4, PRKAB1, PRKAG1
